Relations of Homo sapiens ARMT1 in Comparative Toxicogenomics Database, through Pathway Commons

ARMT1 is affected by 4,4'-sulfonyldiphenol [PMID 34186270]; Resveratrol [PMID 23557933]; acrylamide [PMID 32763439]; all-trans-retinoic acid [PMID 33167477]; aristolochic acid A [PMID 33212167]; benzatropine [PMID 34122009]; cisplatin [PMID 27594783]; clozapine [PMID 34122009]; copper(II) sulfate [PMID 19549813]; cyclosporin A [PMID 20106945, 25562108]; dicrotophos [PMID 28302478]; doxorubicin [PMID 29803840]; hydrogen peroxide [PMID 20044591]; ivermectin [PMID 32959892]; nickel atom [PMID 23195993]; ozone [PMID 35430440]; perfluorooctane-1-sulfonic acid [PMID 27153767]; quercetin [PMID 21632981]; valproic acid [PMID 19101580, 23179753, 25979313, 29154799].